TOB1 (transducer of ERBB2, 1)
Homo sapiens, CollecTRI

Content: signed transcription factor to target gene interactions collected from curated and text-mined resources

Repressed targets (1):
- IL2 (interleukin 2): TRRUST; PMID 11694881
